[HPr protein]-L-serine + ATP = [HPr protein]-O-phospho-L-serine + ADP + H(+)
Rhea reaction RHEA:46600

Left side:
- [HPr protein]-L-serine: GENERIC:11602; reactive part L-serine residue (CHEBI:29999)
- ATP [ATP(4−)]: CHEBI:30616; formula C10H12N5O13P3, charge -4; SMILES Nc1ncnc2c1ncn2[C@@H]1O[C@H](COP(=O)([O-])OP(=O)([O-])OP(=O)([O-])[O-])[C@@H](O)[C@H]1O
Right side:
- [HPr protein]-O-phospho-L-serine: GENERIC:11603; reactive part O-phospho-L-serine residue (CHEBI:83421)
- ADP [ADP(3−)]: CHEBI:456216; formula C10H12N5O10P2, charge -3; SMILES Nc1ncnc2c1ncn2[C@@H]1O[C@H](COP(=O)([O-])OP(=O)([O-])[O-])[C@@H](O)[C@H]1O
- H(+) [hydron]: CHEBI:15378; formula H, charge 1; SMILES [H+]
Reaction SMILES (left to right): *N[C@@H](CO)C(*)=O.NC1=NC=NC2=C1N=CN2[C@@H]1O[C@H](COP(=O)([O-])OP(=O)([O-])OP(=O)([O-])[O-])[C@@H](O)[C@H]1O>>*N[C@@H](COP(=O)([O-])[O-])C(*)=O.NC1=NC=NC2=C1N=CN2[C@@H]1O[C@H](COP(=O)([O-])OP(=O)([O-])[O-])[C@@H](O)[C@H]1O.[H+]
Status: approved, chemically balanced.
Gene Ontology function: GO:0106310 protein serine kinase activity
Specific form of: L-seryl-[protein] + ATP = O-phospho-L-seryl-[protein] + ADP + H(+) (RHEA:17989)

Enzymes curated in Swiss-Prot (214 proteins, 213 organisms):
- Acidovorax ebreus (strain TPSY) (Diaphorobacter sp. (strain TPSY)): hprK, HPr kinase/phosphorylase (B9MHJ3; by sequence model)
- Acidovorax sp. (strain JS42): hprK, HPr kinase/phosphorylase (A1WCQ6; by sequence model)
- Alkaliphilus metalliredigens (strain QYMF): hprK, HPr kinase/phosphorylase (A6TVI5; by sequence model)
- Aromatoleum aromaticum (strain DSM 19018 / LMG 30748 / EbN1) (Azoarcus sp. (strain EbN1)): hprK, HPr kinase/phosphorylase (Q5P3S4; by sequence model)
- Azoarcus olearius: hprK, HPr kinase/phosphorylase (A1K2R3; by sequence model)
- Bacillus anthracis: hprK, HPr kinase/phosphorylase (Q81X51; by sequence model)
- Bacillus anthracis (strain A0248): hprK, HPr kinase/phosphorylase (C3P0D0; by sequence model)
- Bacillus anthracis (strain CDC 684 / NRRL 3495): hprK, HPr kinase/phosphorylase (C3LED2; by sequence model)
- Bacillus cereus (strain 03BB102): hprK, HPr kinase/phosphorylase (C1EZE4; by sequence model)
- Bacillus cereus (strain AH187): hprK, HPr kinase/phosphorylase (B7HWY9; by sequence model)
- Bacillus cereus (strain AH820): hprK, HPr kinase/phosphorylase (B7JFJ0; by sequence model)
- Bacillus cereus (strain ATCC 14579 / DSM 31 / CCUG 7414 / JCM 2152 / NBRC 15305 / NCIMB 9373 / NCTC 2599 / NRRL B-3711): hprK, HPr kinase/phosphorylase (Q812J6; by sequence model)
- Bacillus cereus (strain B4264): hprK, HPr kinase/phosphorylase (B7HEG4; by sequence model)
- Bacillus cereus (strain G9842): hprK, HPr kinase/phosphorylase (B7IPS7; by sequence model)
- Bacillus cereus (strain Q1): hprK, HPr kinase/phosphorylase (B9J5G3; by sequence model)
- Bacillus cereus (strain ZK / E33L): hprK, HPr kinase/phosphorylase (Q631J0; by sequence model)
- Bacillus cytotoxicus (strain DSM 22905 / CIP 110041 / 391-98 / NVH 391-98): hprK, HPr kinase/phosphorylase (A7GUU5; by sequence model)
- Bacillus licheniformis (strain ATCC 14580 / DSM 13 / JCM 2505 / CCUG 7422 / NBRC 12200 / NCIMB 9375 / NCTC 10341 / NRRL NRS-1264 / Gibson 46): hprK, HPr kinase/phosphorylase (Q65EF0; by sequence model)
- Bacillus mycoides (strain KBAB4) (Bacillus weihenstephanensis): hprK, HPr kinase/phosphorylase (A9VQ77; by sequence model)
- Bacillus pumilus (strain SAFR-032): hprK, HPr kinase/phosphorylase (A8FHS4; by sequence model)
- Bacillus subtilis (strain 168): hprK, HPr kinase/phosphorylase (O34483)
- Bacillus thuringiensis subsp. konkukian (strain 97-27): hprK, HPr kinase/phosphorylase (Q6HBC6; by sequence model)
- Bacillus velezensis (strain DSM 23117 / BGSC 10A6 / LMG 26770 / FZB42) (Bacillus amyloliquefaciens subsp. plantarum): hprK, HPr kinase/phosphorylase (A7Z973; by sequence model)
- Bordetella avium (strain 197N): hprK, HPr kinase/phosphorylase (Q2KU93; by sequence model)
- Bordetella bronchiseptica (strain ATCC BAA-588 / NCTC 13252 / RB50) (Alcaligenes bronchisepticus): hprK, HPr kinase/phosphorylase (Q7U381; by sequence model)
- Bordetella parapertussis (strain 12822 / ATCC BAA-587 / NCTC 13253): hprK, HPr kinase/phosphorylase (Q7U370; by sequence model)
- Bordetella pertussis (strain Tohama I / ATCC BAA-589 / NCTC 13251): hprK, HPr kinase/phosphorylase (Q7U365; by sequence model)
- Bordetella petrii (strain ATCC BAA-461 / DSM 12804 / CCUG 43448 / CIP 107267 / Se-1111R): hprK, HPr kinase/phosphorylase (A9I0P4; by sequence model)
- Brevibacillus brevis (strain 47 / JCM 6285 / NBRC 100599): hprK, HPr kinase/phosphorylase (C0Z6Q2; by sequence model)
- Burkholderia ambifaria (strain ATCC BAA-244 / DSM 16087 / CCUG 44356 / LMG 19182 / AMMD) (Burkholderia cepacia (strain AMMD)): hprK, HPr kinase/phosphorylase (Q0BBR3; by sequence model)
- Burkholderia cenocepacia (strain ATCC BAA-245 / DSM 16553 / LMG 16656 / NCTC 13227 / J2315 / CF5610) (Burkholderia cepacia (strain J2315)): hprK, HPr kinase/phosphorylase (B4EAS1; by sequence model)
- Burkholderia cenocepacia (strain HI2424): hprK, HPr kinase/phosphorylase (A0KAL7; by sequence model)
- Burkholderia lata (strain ATCC 17760 / DSM 23089 / LMG 22485 / NCIMB 9086 / R18194 / 383): hprK, HPr kinase/phosphorylase (Q39CU8; by sequence model)
- Burkholderia mallei (strain ATCC 23344): hprK, HPr kinase/phosphorylase (Q62FD1; by sequence model)
- Burkholderia mallei (strain NCTC 10229): hprK, HPr kinase/phosphorylase (A2S6C4; by sequence model)
- Burkholderia mallei (strain NCTC 10247): hprK, HPr kinase/phosphorylase (A3MQC3; by sequence model)
- Burkholderia mallei (strain SAVP1): hprK, HPr kinase/phosphorylase (A1UZM8; by sequence model)
- Burkholderia multivorans (strain ATCC 17616 / 249): hprK, HPr kinase/phosphorylase (A9AEZ6; by sequence model)
- Burkholderia orbicola (strain AU 1054): hprK, HPr kinase/phosphorylase (Q1BTH4; by sequence model)
- Burkholderia pseudomallei (strain 1106a): hprK, HPr kinase/phosphorylase (A3NRA5; by sequence model)
- Burkholderia pseudomallei (strain 1710b): hprK, HPr kinase/phosphorylase (Q3JW78; by sequence model)
- Burkholderia pseudomallei (strain 668): hprK, HPr kinase/phosphorylase (A3N5K9; by sequence model)
- Burkholderia pseudomallei (strain K96243): hprK, HPr kinase/phosphorylase (Q63XL0; by sequence model)
- Burkholderia thailandensis (strain ATCC 700388 / DSM 13276 / CCUG 48851 / CIP 106301 / E264): hprK, HPr kinase/phosphorylase (Q2T1A9; by sequence model)
- Burkholderia vietnamiensis (strain G4 / LMG 22486) (Burkholderia cepacia (strain R1808)): hprK, HPr kinase/phosphorylase (A4JHY7; by sequence model)
- Caldanaerobacter subterraneus subsp. tengcongensis (strain DSM 15242 / JCM 11007 / NBRC 100824 / MB4) (Thermoanaerobacter tengcongensis): hprK, HPr kinase/phosphorylase (Q8R8N1; by sequence model)
- Caldicellulosiruptor bescii (strain ATCC BAA-1888 / DSM 6725 / KCTC 15123 / Z-1320) (Anaerocellum thermophilum): hprK, HPr kinase/phosphorylase (B9MN44; by sequence model)
- Caldicellulosiruptor saccharolyticus (strain ATCC 43494 / DSM 8903 / Tp8T 6331): hprK, HPr kinase/phosphorylase (A4XIQ4; by sequence model)
- Chlorobaculum tepidum (strain ATCC 49652 / DSM 12025 / NBRC 103806 / TLS) (Chlorobium tepidum): hprK, HPr kinase/phosphorylase (Q8KBZ7; by sequence model)
- Chlorobium chlorochromatii (strain CaD3): hprK, HPr kinase/phosphorylase (Q3APR0; by sequence model)
- Chlorobium limicola (strain DSM 245 / NBRC 103803 / 6330): hprK, HPr kinase/phosphorylase (B3EH20; by sequence model)
- Chlorobium luteolum (strain DSM 273 / BCRC 81028 / 2530) (Pelodictyon luteolum): hprK, HPr kinase/phosphorylase (Q3B2F5; by sequence model)
- Chlorobium phaeobacteroides (strain BS1): hprK, HPr kinase/phosphorylase (B3EMR5; by sequence model)
- Chlorobium phaeobacteroides (strain DSM 266 / SMG 266 / 2430): hprK, HPr kinase/phosphorylase (A1BDZ5; by sequence model)
- Chlorobium phaeovibrioides (strain DSM 265 / 1930) (Prosthecochloris vibrioformis (strain DSM 265)): hprK, HPr kinase/phosphorylase (A4SG14; by sequence model)
- Chloroherpeton thalassium (strain ATCC 35110 / GB-78): hprK, HPr kinase/phosphorylase (B3QY08; by sequence model)
- Chromobacterium violaceum (strain ATCC 12472 / DSM 30191 / JCM 1249 / CCUG 213 / NBRC 12614 / NCIMB 9131 / NCTC 9757 / MK): hprK, HPr kinase/phosphorylase (Q7NST5; by sequence model)
- Clostridium acetobutylicum (strain ATCC 824 / DSM 792 / JCM 1419 / IAM 19013 / LMG 5710 / NBRC 13948 / NRRL B-527 / VKM B-1787 / 2291 / W): hprK, HPr kinase/phosphorylase (Q97K32; by sequence model)
- Clostridium beijerinckii (strain ATCC 51743 / NCIMB 8052) (Clostridium acetobutylicum): hprK, HPr kinase/phosphorylase (A6LTA6; by sequence model)
- Clostridium botulinum (strain Alaska E43 / Type E3): hprK, HPr kinase/phosphorylase (B2UWW9; by sequence model)
- Clostridium botulinum (strain Eklund 17B / Type B): hprK, HPr kinase/phosphorylase (B2TP76; by sequence model)
- Clostridium kluyveri (strain ATCC 8527 / DSM 555 / NBRC 12016 / NCIMB 10680 / K1): hprK, HPr kinase/phosphorylase (A5N8A0; by sequence model)
- Clostridium kluyveri (strain NBRC 12016): hprK, HPr kinase/phosphorylase (B9E1Q9; by sequence model)
- Clostridium novyi (strain NT): hprK, HPr kinase/phosphorylase (A0PZD5; by sequence model)
- Clostridium perfringens (strain 13 / Type A): hprK, HPr kinase/phosphorylase (Q8XLN7; by sequence model)
- Clostridium perfringens (strain ATCC 13124 / DSM 756 / JCM 1290 / NCIMB 6125 / NCTC 8237 / Type A): hprK, HPr kinase/phosphorylase (Q0TRN3; by sequence model)
- Clostridium perfringens (strain SM101 / Type A): hprK, HPr kinase/phosphorylase (Q0SU11; by sequence model)
- Clostridium tetani (strain Massachusetts / E88): hprK, HPr kinase/phosphorylase (Q896J4; by sequence model)
- Cupriavidus metallidurans (strain ATCC 43123 / DSM 2839 / NBRC 102507 / CH34) (Ralstonia metallidurans): hprK, HPr kinase/phosphorylase (Q1LRP1; by sequence model)
- Cupriavidus necator (strain ATCC 17699 / DSM 428 / KCTC 22496 / NCIMB 10442 / H16 / Stanier 337) (Ralstonia eutropha): hprK, HPr kinase/phosphorylase (Q0KEN8; by sequence model)
- Cupriavidus pinatubonensis (strain JMP 134 / LMG 1197) (Cupriavidus necator (strain JMP 134)): hprK, HPr kinase/phosphorylase (Q476E9; by sequence model)
- Cupriavidus taiwanensis (strain DSM 17343 / BCRC 17206 / CCUG 44338 / CIP 107171 / LMG 19424 / R1) (Ralstonia taiwanensis (strain LMG 19424)): hprK, HPr kinase/phosphorylase (B2AGU8; by sequence model)
- Delftia acidovorans (strain DSM 14801 / SPH-1): hprK, HPr kinase/phosphorylase (A9BRT1; by sequence model)
- Enterococcus faecalis (strain ATCC 700802 / V583): hprK, HPr kinase/phosphorylase (O07664)
- Exiguobacterium artemiae (strain DSM 17290 / CCUG 55495 / CIP 109462 / JCM 13490 / 255-15) (Exiguobacterium sibiricum): hprK, HPr kinase/phosphorylase (B1YLF7; by sequence model)
- Exiguobacterium sp. (strain ATCC BAA-1283 / AT1b): hprK, HPr kinase/phosphorylase (C4L5J5; by sequence model)
- Fusobacterium nucleatum subsp. nucleatum (strain ATCC 25586 / DSM 15643 / BCRC 10681 / CIP 101130 / JCM 8532 / KCTC 2640 / LMG 13131 / VPI 4355): hprK, Putative HPr kinase/phosphorylase (Q8R5N8)
- Geobacillus kaustophilus (strain HTA426): hprK, HPr kinase/phosphorylase (Q5KVB9; by sequence model)
- Geobacillus sp. (strain WCH70): hprK, HPr kinase/phosphorylase (C5D7Q0; by sequence model)
- Geobacillus thermodenitrificans (strain NG80-2): hprK, HPr kinase/phosphorylase (A4ISS3; by sequence model)
- Geobacter sulfurreducens (strain ATCC 51573 / DSM 12127 / PCA): hprK, HPr kinase/phosphorylase (P61323; by sequence model)
- Halalkalibacterium halodurans (strain ATCC BAA-125 / DSM 18197 / FERM 7344 / JCM 9153 / C-125) (Bacillus halodurans): hprK, HPr kinase/phosphorylase (Q9K6Y4)
- Lachnoclostridium phytofermentans (strain ATCC 700394 / DSM 18823 / ISDg) (Clostridium phytofermentans): hprK, HPr kinase/phosphorylase (A9KSS1; by sequence model)
- Lacticaseibacillus casei (Lactobacillus casei): hprK, HPr kinase/phosphorylase (Q9RE09)
- Lacticaseibacillus casei (strain BL23) (Lactobacillus casei): hprK, HPr kinase/phosphorylase (B3WCP4; by sequence model)
- Lacticaseibacillus paracasei (strain ATCC 334 / BCRC 17002 / CCUG 31169 / CIP 107868 / KCTC 3260 / NRRL B-441) (Lactobacillus paracasei): hprK, HPr kinase/phosphorylase (Q03AM8; by sequence model)
- Lactiplantibacillus plantarum (strain ATCC BAA-793 / NCIMB 8826 / WCFS1) (Lactobacillus plantarum): hprK, HPr kinase/phosphorylase (Q88YK3; by sequence model)
- Lactobacillus acidophilus (strain ATCC 700396 / NCK56 / N2 / NCFM): hprK, HPr kinase/phosphorylase (Q5FL72; by sequence model)
- Lactobacillus delbrueckii subsp. bulgaricus (strain ATCC 11842 / DSM 20081 / BCRC 10696 / JCM 1002 / NBRC 13953 / NCIMB 11778 / NCTC 12712 / WDCM 00102 / Lb 14): hprK, HPr kinase/phosphorylase (Q93FD2; by sequence model)
- Lactobacillus gasseri (strain ATCC 33323 / DSM 20243 / BCRC 14619 / CIP 102991 / JCM 1131 / KCTC 3163 / NCIMB 11718 / NCTC 13722 / AM63): hprK, HPr kinase/phosphorylase (Q042D2; by sequence model)
- Lactobacillus helveticus (strain DPC 4571): hprK, HPr kinase/phosphorylase (A8YUC7; by sequence model)
- Lactobacillus johnsonii (strain CNCM I-12250 / La1 / NCC 533): hprK, HPr kinase/phosphorylase (P61324; by sequence model)
- Lactococcus lactis subsp. cremoris (strain MG1363): hprK, HPr kinase/phosphorylase (A2RIT6; by sequence model)
- Lactococcus lactis subsp. cremoris (strain SK11): hprK, HPr kinase/phosphorylase (Q031B7; by sequence model)
- Lactococcus lactis subsp. lactis (strain IL1403) (Streptococcus lactis): hprK, HPr kinase/phosphorylase (Q9CHV0; by sequence model)
- Latilactobacillus sakei subsp. sakei (strain 23K) (Lactobacillus sakei subsp. sakei): hprK, HPr kinase/phosphorylase (Q38YB1; by sequence model)
- Leptospira biflexa serovar Patoc (strain Patoc 1 / ATCC 23582 / Paris): hprK, HPr kinase/phosphorylase (B0SR57; by sequence model)
- Leptospira biflexa serovar Patoc (strain Patoc 1 / Ames): hprK, HPr kinase/phosphorylase (B0S8M8; by sequence model)
- Leptospira borgpetersenii serovar Hardjo-bovis (strain JB197): hprK, HPr kinase/phosphorylase (Q04SV2; by sequence model)
- Leptospira borgpetersenii serovar Hardjo-bovis (strain L550): hprK, HPr kinase/phosphorylase (Q050X6; by sequence model)
- Leptospira interrogans serogroup Icterohaemorrhagiae serovar Lai (strain 56601): hprK, HPr kinase/phosphorylase (Q8F3J9; by sequence model)
- Leptospira interrogans serogroup Icterohaemorrhagiae serovar copenhageni (strain Fiocruz L1-130): hprK, HPr kinase/phosphorylase (Q72S40; by sequence model)
- Leptothrix cholodnii (strain ATCC 51168 / LMG 8142 / SP-6) (Leptothrix discophora (strain SP-6)): hprK, HPr kinase/phosphorylase (B1XXX9; by sequence model)
- Levilactobacillus brevis (strain ATCC 367 / BCRC 12310 / CIP 105137 / JCM 1170 / LMG 11437 / NCIMB 947 / NCTC 947) (Lactobacillus brevis): hprK, HPr kinase/phosphorylase (Q93TM7; by sequence model)
- Limosilactobacillus reuteri (strain DSM 20016) (Lactobacillus reuteri): hprK, HPr kinase/phosphorylase (A5VIG4; by sequence model)
- Limosilactobacillus reuteri subsp. reuteri (strain JCM 1112) (Lactobacillus reuteri): hprK, HPr kinase/phosphorylase (B2G5Z2; by sequence model)
- Listeria innocua serovar 6a (strain ATCC BAA-680 / CLIP 11262): hprK, HPr kinase/phosphorylase (Q928B0; by sequence model)
- Listeria monocytogenes serotype 4a (strain HCC23): hprK, HPr kinase/phosphorylase (B8DBM8; by sequence model)
- Listeria monocytogenes serotype 4b (strain CLIP80459): hprK, HPr kinase/phosphorylase (C1KYQ0; by sequence model)
- Listeria monocytogenes serotype 4b (strain F2365): hprK, HPr kinase/phosphorylase (Q71WU4; by sequence model)
- Listeria monocytogenes serovar 1/2a (strain ATCC BAA-679 / EGD-e): hprK, HPr kinase/phosphorylase (Q8Y4G1; by sequence model)
- Listeria welshimeri serovar 6b (strain ATCC 35897 / DSM 20650 / CCUG 15529 / CIP 8149 / NCTC 11857 / SLCC 5334 / V8): hprK, HPr kinase/phosphorylase (A0ALG7; by sequence model)
- Macrococcoides caseolyticum (strain JCSC5402) (Macrococcus caseolyticus): hprK, HPr kinase/phosphorylase (B9EAF7; by sequence model)
- Malacoplasma penetrans (strain HF-2) (Mycoplasma penetrans): hprK, HPr kinase/phosphorylase (Q8EWA5; by sequence model)
- Methylibium petroleiphilum (strain ATCC BAA-1232 / LMG 22953 / PM1): hprK, HPr kinase/phosphorylase (A2SC97; by sequence model)
- Mycoplasma mycoides subsp. mycoides SC (strain CCUG 32753 / NCTC 10114 / PG1): hprK, HPr kinase/phosphorylase (P61325; by sequence model)
- Mycoplasmoides gallisepticum (strain R(low / passage 15 / clone 2)) (Mycoplasma gallisepticum): hprK, HPr kinase/phosphorylase (Q7NAE2; by sequence model)
- Mycoplasmoides genitalium (strain ATCC 33530 / DSM 19775 / NCTC 10195 / G37) (Mycoplasma genitalium): hprK, HPr kinase/phosphorylase (P47331)
- Mycoplasmoides pneumoniae (strain ATCC 29342 / M129 / Subtype 1) (Mycoplasma pneumoniae): hprK, HPr kinase/phosphorylase (P75548)
- Mycoplasmopsis pulmonis (strain UAB CTIP) (Mycoplasma pulmonis): hprK, HPr kinase/phosphorylase (Q98PL1)
- Neisseria gonorrhoeae (strain ATCC 700825 / FA 1090): hprK, HPr kinase/phosphorylase (Q5F9S6; by sequence model)
- Neisseria gonorrhoeae (strain NCCP11945): hprK, HPr kinase/phosphorylase (B4RK02; by sequence model)
- Neisseria meningitidis serogroup A / serotype 4A (strain DSM 15465 / Z2491): hprK, HPr kinase/phosphorylase (Q9JV91; by sequence model)
- Neisseria meningitidis serogroup B (strain ATCC BAA-335 / MC58): hprK, HPr kinase/phosphorylase (Q9K081; by sequence model)
- Neisseria meningitidis serogroup C (strain 053442): hprK, HPr kinase/phosphorylase (A9M392; by sequence model)
- Neisseria meningitidis serogroup C / serotype 2a (strain ATCC 700532 / DSM 15464 / FAM18): hprK, HPr kinase/phosphorylase (A1KSZ9; by sequence model)
- Nitrosomonas europaea (strain ATCC 19718 / CIP 103999 / KCTC 2705 / NBRC 14298): hprK, HPr kinase/phosphorylase (Q82Y30; by sequence model)
- Oceanobacillus iheyensis (strain DSM 14371 / CIP 107618 / JCM 11309 / KCTC 3954 / HTE831): hprK2, Putative HPr kinase/phosphorylase 2 (Q8EL04); hprK1, HPr kinase/phosphorylase 1 (Q8ENK1)
- Paraburkholderia phymatum (strain DSM 17167 / CIP 108236 / LMG 21445 / STM815) (Burkholderia phymatum): hprK, HPr kinase/phosphorylase (B2JCP7; by sequence model)
- Paraburkholderia phytofirmans (strain DSM 17436 / LMG 22146 / PsJN) (Burkholderia phytofirmans): hprK, HPr kinase/phosphorylase (B2SXH3; by sequence model)
- Paraburkholderia xenovorans (strain LB400): hprK, HPr kinase/phosphorylase (Q145W4; by sequence model)
- Paracidovorax citrulli (strain AAC00-1) (Acidovorax citrulli): hprK, HPr kinase/phosphorylase (A1TVV5; by sequence model)
- Pediococcus pentosaceus (strain ATCC 25745 / CCUG 21536 / LMG 10740 / 183-1w): hprK, HPr kinase/phosphorylase (Q03GY5; by sequence model)
- Pelodictyon phaeoclathratiforme (strain DSM 5477 / BU-1): hprK, HPr kinase/phosphorylase (B4SDZ4; by sequence model)
- Peptoclostridium acidaminophilum (Eubacterium acidaminophilum): hprK, HPr kinase/phosphorylase (Q93SG0; by sequence model)
- Polaromonas naphthalenivorans (strain CJ2): hprK, HPr kinase/phosphorylase (A1VTW0; by sequence model)
- Polaromonas sp. (strain JS666 / ATCC BAA-500): hprK, HPr kinase/phosphorylase (Q122P8; by sequence model)
- Prosthecochloris aestuarii (strain DSM 271 / SK 413): hprK, HPr kinase/phosphorylase (B4S5H8; by sequence model)
- Ralstonia nicotianae (strain ATCC BAA-1114 / GMI1000) (Ralstonia solanacearum): hprK, HPr kinase/phosphorylase (Q8Y2D1; by sequence model)
- Ralstonia pickettii (strain 12J): hprK, HPr kinase/phosphorylase (B2UES6; by sequence model)
- Shouchella clausii (strain KSM-K16) (Alkalihalobacillus clausii): hprK, HPr kinase/phosphorylase (Q5WDH1; by sequence model)
- Staphylococcus aureus (strain COL): hprK, HPr kinase/phosphorylase (Q5HHQ8; by sequence model)
- Staphylococcus aureus (strain JH1): hprK, HPr kinase/phosphorylase (A6TZN9; by sequence model)
- Staphylococcus aureus (strain JH9): hprK, HPr kinase/phosphorylase (A5IQW4; by sequence model)
- Staphylococcus aureus (strain MRSA252): hprK, HPr kinase/phosphorylase (Q6GIN1; by sequence model)
- Staphylococcus aureus (strain MSSA476): hprK, HPr kinase/phosphorylase (Q6GB70; by sequence model)
- Staphylococcus aureus (strain MW2): hprK, HPr kinase/phosphorylase (P60702; by sequence model)
- Staphylococcus aureus (strain Mu3 / ATCC 700698): hprK, HPr kinase/phosphorylase (A7WZQ8; by sequence model)
- Staphylococcus aureus (strain Mu50 / ATCC 700699): hprK, HPr kinase/phosphorylase (P60700; by sequence model)
- Staphylococcus aureus (strain N315): hprK, HPr kinase/phosphorylase (P60701; by sequence model)
- Staphylococcus aureus (strain NCTC 8325 / PS 47): hprK, HPr kinase/phosphorylase (Q2G045; by sequence model)
- Staphylococcus aureus (strain Newman): hprK, HPr kinase/phosphorylase (A6QF68; by sequence model)
- Staphylococcus aureus (strain USA300 / TCH1516): hprK, HPr kinase/phosphorylase (A8Z036; by sequence model)
- Staphylococcus aureus (strain USA300): hprK, HPr kinase/phosphorylase (Q2FIN3; by sequence model)
- Staphylococcus aureus (strain bovine RF122 / ET3-1): hprK, HPr kinase/phosphorylase (Q2YSG8; by sequence model)
- Staphylococcus carnosus (strain TM300): hprK, HPr kinase/phosphorylase (B9DJN0; by sequence model)
- Staphylococcus epidermidis (strain ATCC 12228 / FDA PCI 1200): hprK, HPr kinase/phosphorylase (Q8CTE7; by sequence model)
- Staphylococcus epidermidis (strain ATCC 35984 / DSM 28319 / BCRC 17069 / CCUG 31568 / BM 3577 / RP62A): hprK, HPr kinase/phosphorylase (Q5HQW8; by sequence model)
- Staphylococcus haemolyticus (strain JCSC1435): hprK, HPr kinase/phosphorylase (Q4L4I7; by sequence model)
- Staphylococcus saprophyticus subsp. saprophyticus (strain ATCC 15305 / DSM 20229 / NCIMB 8711 / NCTC 7292 / S-41): hprK, HPr kinase/phosphorylase (Q49VV8; by sequence model)
- Staphylococcus xylosus: hprK, HPr kinase/phosphorylase (Q9S1H5)
- Stenotrophomonas maltophilia (strain K279a): hprK, HPr kinase/phosphorylase (B2FRW1; by sequence model)
- Stenotrophomonas maltophilia (strain R551-3): hprK, HPr kinase/phosphorylase (B4SMH9; by sequence model)
- Streptococcus agalactiae serotype III (strain NEM316): hprK, HPr kinase/phosphorylase (Q8CX28; by sequence model)
- Streptococcus agalactiae serotype Ia (strain ATCC 27591 / A909 / CDC SS700): hprK, HPr kinase/phosphorylase (Q3K1W9; by sequence model)
- Streptococcus agalactiae serotype V (strain ATCC BAA-611 / 2603 V/R): hprK, HPr kinase/phosphorylase (Q8E0J5; by sequence model)
- Streptococcus equi subsp. equi (strain 4047): hprK, HPr kinase/phosphorylase (C0M7Z4; by sequence model)
- Streptococcus equi subsp. zooepidemicus (strain H70): hprK, HPr kinase/phosphorylase (C0MCZ8; by sequence model)
- Streptococcus equi subsp. zooepidemicus (strain MGCS10565): hprK, HPr kinase/phosphorylase (B4U3X7; by sequence model)
- Streptococcus equinus (Streptococcus bovis): hprK, HPr kinase/phosphorylase (Q9WXK7)
- Streptococcus gordonii (strain Challis / ATCC 35105 / BCRC 15272 / CH1 / DL1 / V288): hprK, HPr kinase/phosphorylase (A8AW75; by sequence model)
- Streptococcus mutans serotype c (strain ATCC 700610 / UA159): hprK, HPr kinase/phosphorylase (Q9ZA56)
- Streptococcus pneumoniae (strain 70585): hprK, HPr kinase/phosphorylase (C1C812; by sequence model)
- Streptococcus pneumoniae (strain ATCC 700669 / Spain 23F-1): hprK, HPr kinase/phosphorylase (B8ZKX2; by sequence model)
- Streptococcus pneumoniae (strain ATCC BAA-255 / R6): hprK, HPr kinase/phosphorylase (Q8DPA2; by sequence model)
- Streptococcus pneumoniae (strain Hungary19A-6): hprK, HPr kinase/phosphorylase (B1ICL3; by sequence model)
- Streptococcus pneumoniae (strain JJA): hprK, HPr kinase/phosphorylase (C1CF01; by sequence model)
- Streptococcus pneumoniae (strain P1031): hprK, HPr kinase/phosphorylase (C1CLC1; by sequence model)
- Streptococcus pneumoniae (strain Taiwan19F-14): hprK, HPr kinase/phosphorylase (C1CQU4; by sequence model)
- Streptococcus pneumoniae serotype 19F (strain G54): hprK, HPr kinase/phosphorylase (B5E5S1; by sequence model)
- Streptococcus pneumoniae serotype 2 (strain D39 / NCTC 7466): hprK, HPr kinase/phosphorylase (Q04JT7; by sequence model)
- Streptococcus pneumoniae serotype 4 (strain ATCC BAA-334 / TIGR4): hprK, HPr kinase/phosphorylase (Q97Q18; by sequence model)
- Streptococcus pyogenes serotype M1: hprK, HPr kinase/phosphorylase (P68898)
- Streptococcus pyogenes serotype M18 (strain MGAS8232): hprK, HPr kinase/phosphorylase (P68899)
- Streptococcus pyogenes serotype M3 (strain ATCC BAA-595 / MGAS315): hprK, HPr kinase/phosphorylase (P0DD52)
- Streptococcus pyogenes serotype M3 (strain SSI-1): hprK, HPr kinase/phosphorylase (P0DD53)
- Streptococcus pyogenes serotype M5 (strain Manfredo): hprK, HPr kinase/phosphorylase (A2RFS6; by sequence model)
- Streptococcus pyogenes serotype M6 (strain ATCC BAA-946 / MGAS10394): hprK, HPr kinase/phosphorylase (Q5XD71)
- Streptococcus salivarius: hprK, HPr kinase/phosphorylase (Q9ZA98)
- Streptococcus sanguinis (strain SK36): hprK, HPr kinase/phosphorylase (A3CP33; by sequence model)
- Streptococcus thermophilus (strain ATCC BAA-250 / LMG 18311): hprK, HPr kinase/phosphorylase (Q5M533; by sequence model)
- Streptococcus thermophilus (strain ATCC BAA-491 / LMD-9): hprK, HPr kinase/phosphorylase (Q03LE7; by sequence model)
- Streptococcus thermophilus (strain CNRZ 1066): hprK, HPr kinase/phosphorylase (Q5M0J7; by sequence model)
- Streptococcus uberis (strain ATCC BAA-854 / 0140J): hprK, HPr kinase/phosphorylase (B9DRJ3; by sequence model)
- Thermoanaerobacter pseudethanolicus (strain ATCC 33223 / 39E) (Clostridium thermohydrosulfuricum): hprK, HPr kinase/phosphorylase (B0K793; by sequence model)
- Thermoanaerobacter sp. (strain X514): hprK, HPr kinase/phosphorylase (B0K682; by sequence model)
- Treponema pallidum (strain DSM 117211 / Nichols): hprK, HPr kinase/phosphorylase (O83600)
- Treponema pallidum subsp. pallidum (strain SS14): hprK, HPr kinase/phosphorylase (B2S3I2; by sequence model)
- Ureaplasma parvum serovar 3 (strain ATCC 700970): hprK, HPr kinase/phosphorylase (Q9PR69)
- Variovorax paradoxus (strain S110): hprK, HPr kinase/phosphorylase (C5CJ68; by sequence model)
- Verminephrobacter eiseniae (strain EF01-2): hprK, HPr kinase/phosphorylase (A1WFH8; by sequence model)
- Xanthomonas campestris pv. campestris (strain 8004): hprK, HPr kinase/phosphorylase (Q4UX46; by sequence model)
- Xanthomonas campestris pv. campestris (strain ATCC 33913 / DSM 3586 / NCPPB 528 / LMG 568 / P 25): hprK, HPr kinase/phosphorylase (Q8P709; by sequence model)
- Xanthomonas campestris pv. campestris (strain B100): hprK, HPr kinase/phosphorylase (B0RQH0; by sequence model)
- Xanthomonas citri pv. citri (strain 306): hprK, HPr kinase/phosphorylase (Q8PIC3; by sequence model)
- Xanthomonas euvesicatoria pv. vesicatoria (strain 85-10) (Xanthomonas campestris pv. vesicatoria): hprK, HPr kinase/phosphorylase (Q3BQW1; by sequence model)
- Xanthomonas oryzae pv. oryzae (strain KACC10331 / KXO85): hprK, HPr kinase/phosphorylase (Q5H3D6; by sequence model)
- Xanthomonas oryzae pv. oryzae (strain MAFF 311018): hprK, HPr kinase/phosphorylase (Q2P692; by sequence model)
- Xanthomonas oryzae pv. oryzae (strain PXO99A): hprK, HPr kinase/phosphorylase (B2SJZ7; by sequence model)
- Xylella fastidiosa (strain 9a5c): hprK, HPr kinase/phosphorylase (Q9PDH3; by sequence model)
- Xylella fastidiosa (strain M12): hprK, HPr kinase/phosphorylase (B0U6M9; by sequence model)
- Xylella fastidiosa (strain M23): hprK, HPr kinase/phosphorylase (B2I9L5; by sequence model)
- Xylella fastidiosa (strain Temecula1 / ATCC 700964): hprK, HPr kinase/phosphorylase (Q87DP7; by sequence model)

Literature: PMID:12411438, PMID:10762262, PMID:9987110, PMID:12359875, PMID:12589763
